CLEC4D (Homo sapiens): relations recorded in Comparative Toxicogenomics Database
Pathway Commons computed the links between genes from records about chemicals. Many just mean that two genes share a chemical or a treatment in the cited papers.

CLEC4D is affected by 2,2',4,4'-Tetrabromodiphenyl ether [PMID 23146750]; Arsenic [PMID 25304211]; CGP 52608 [PMID 28238834]; all-trans-retinoic acid [PMID 33167477]; alpha phellandrene [PMID 25075043]; benzo[a]pyrene [PMID 27901495]; bisphenol A [PMID 31601247]; butanal [PMID 26079696]; cobalt dichloride [PMID 23052192]; lipopolysaccharide [PMID 18192897, 21461237, 25890327]; nickel atom [PMID 25583101]; paraquat [PMID 34097952]; sulforaphane [PMID 26833863]; valproic acid [PMID 23527032, 25979313, 28001369].
CLEC4D is in a complex with RORA.